Organism: Yersinia enterocolitica serotype O:8 / biotype 1B (strain NCTC 13174 / 8081)

Sub-pathway: 5-aminolevulinate from L-glutamyl-tRNA(Glu)
Step 1 of 2: Glutamyl-tRNA reductase, gene hemA (YE2432), UniProt A1JRU4, EC 1.2.1.70
  (S)-4-amino-5-oxopentanoate + tRNA(Glu) + NADP(+) = L-glutamyl-tRNA(Glu) + NADPH + H(+) [RHEA:12344]
  Function: Catalyzes the NADPH-dependent reduction of glutamyl-tRNA(Glu) to glutamate 1-semialdehyde (GSA).
  Evidence for the pathway: by sequence model
Step 2 of 2: Glutamate-1-semialdehyde 2,1-aminomutase, gene hemL (YE0734), UniProt A1JJQ1, EC 5.4.3.8
  (S)-4-amino-5-oxopentanoate = 5-aminolevulinate [RHEA:14265]
  Cofactors: pyridoxal 5'-phosphate
  Location: Cytoplasm
  Evidence for the pathway: by sequence model

Sub-pathway: coproporphyrinogen-III from 5-aminolevulinate
Step 2 of 4: Porphobilinogen deaminase, gene hemC (YE0187), UniProt A1JI86, EC 2.5.1.61
  4 porphobilinogen + H2O = hydroxymethylbilane + 4 NH4(+) [RHEA:13185]
  Cofactors: dipyrromethane
  Function: Tetrapolymerization of the monopyrrole PBG into the hydroxymethylbilane pre-uroporphyrinogen in several discrete steps.
  Evidence for the pathway: by sequence model
Step 4 of 4: Uroporphyrinogen decarboxylase, gene hemE (YE0297), UniProt A1JIJ1, EC 4.1.1.37
  uroporphyrinogen III + 4 H(+) = coproporphyrinogen III + 4 CO2 [RHEA:19865]
  Location: Cytoplasm
  Evidence for the pathway: by sequence model

Sub-pathway: protoporphyrinogen-IX from coproporphyrinogen-III (O2 route)
Step 1 of 1: Oxygen-dependent coproporphyrinogen-III oxidase, gene hemF (YE1168), UniProt A1JL37, EC 1.3.3.3
  coproporphyrinogen III + O2 + 2 H(+) = protoporphyrinogen IX + 2 CO2 + 2 H2O [RHEA:18257]
  Cofactors: a divalent metal cation
  Location: Cytoplasm
  Function: Involved in the heme biosynthesis. Catalyzes the aerobic oxidative decarboxylation of propionate groups of rings A and B of coproporphyrinogen-III to yield the vinyl groups in protoporphyrinogen-IX.
  Evidence for the pathway: by sequence model

Pathway: protoporphyrin-IX biosynthesis (porphyrin-containing compound metabolism) in Yersinia enterocolitica serotype O:8 / biotype 1B (strain NCTC 13174 / 8081).
